Kinetic measurements of one enzymatic reaction
Trypanosoma brucei: trypanothione synthase (EC 6.3.1.9), tryS (Q8IEX1). Source: Dissecting the catalytic mechanism of Trypanosoma brucei trypanothione synthetase by kinetic analysis and computational modeling (PMID 23814051).
  - forward direction

Reaction: ATP + Enzyme-Glutathione-Glutathionylspermidine complex <-> Enzyme-ATP-Glutathione-Glutathionylspermidine complex (SABIO-RK)